Pathway figure: IL-6 production by blood leukocytes is altered in the RA-like PsoA patient in response to immune activators
Paper: The use of leukocytes’ secretome to individually target biological therapy in autoimmune arthritis: a case report. Patrice E. Poubelle, et al. Clin Transl Med. 2019;8:19. PMC6548783, F3
Candidate Homo sapiens genes, from OCR of the figure and alias matching: CD28, IL1B, TNF, TLR4, AIM2, NOD2, TRAF2, TRAF6, TRAF3IP2, NLRP3, TRAF5

Caption: IL-6 production by blood leukocytes is altered in the RA-like PsoA patient in response to immune activators. In healthy individuals (top panel), the stimulation of peripheral blood mononuclear cells with immune activators leads to the activation of intracellular multiprotein oligomers (e.g. inflammasomes) and specific receptors that activate signalling pathways, including TRAF proteins, translocation of transcription factors and subsequent cytokine response. In the patient with aggressive RA-like PsoA (bottom panel), the activation of blood cells with anti-CD3 + anti-CD28, pro-inflammatory cytokines IL-1β, TNF and IFN-γ, muramyl dipeptide (MDP), lipopolysaccharide + adenosine triphosphate (LPS + ATP) and poly(deoxyadenylate–thymidylate) [poly(dA:dT)] led to a unique overproduction of IL-6 (red arrows). As the patient is a heterozygous carrier for a single nucleotide polymorphism p.Asp10Asn (p.D10N) in TRAF3IP2, this susceptibility allele causes altered TRAF6 binding (double red lines with an oblique stroke). The inhibition of the TRAF6 pathway could upregulate the TRAF2/5 pathway, leading to an enhanced immune response [, ] (dashed red arrow)
